Relations of Homo sapiens MTMR2 in PhosphoSitePlus, through Pathway Commons

MTMR2 has its phosphorylation controlled by MAPK1 [PMID 18452278, 18669648, 19351860, 19413330, 19690332, 21372139 and 12 more]; MAPK3 [PMID 18452278, 18669648, 19351860, 19413330, 19690332, 21372139 and 12 more].